MNXR180034: L-tryptophan,NADPH:oxygen oxidoreductase (N-hydroxylating, decarboxylating)

Reaction: (E)-(indol-3-yl)acetaldehyde oxime (MNXM1364301) + CO2 (MNXM13) + ADP (MNXM40333) + NADP(+) (MNXM5) + H2O (WATER) = O2 (MNXM735438) + NADPH (MNXM738702) + L-tryptophan (MNXM741553)
Not balanced or not checked.
Compounds:
- (E)-(indol-3-yl)acetaldehyde oxime (MNXM1364301; chebi:17545), C10H10N2O, charge 0, SMILES O/N=C/CC1=CNC2=C1C=CC=C2
- CO2 (MNXM13; chebi:16526), CO2, charge 0, SMILES O=C=O
- ADP (MNXM40333; chebi:456216), C10H12N5O10P2, charge -3, SMILES NC1=NC=NC2=C1N=CN2[C@@H]1O[C@H](COP(=O)([O-])OP(=O)([O-])[O-])[C@@H](O)[C@H]1O
- NADP(+) (MNXM5; chebi:58349), C21H25N7O17P3, charge -3, SMILES NC(=O)C1=CC=C[N+]([C@@H]2O[C@H](COP(=O)([O-])OP(=O)([O-])OC[C@H]3O[C@@H](N4C=NC5=C4N=CN=C5N)[C@H](OP(=O)([O-])[O-])[C@@H]3O)[C@@H](O)[C@H]2O)=C1
- H2O (WATER; mnx:WATER), H2O, charge 0, SMILES [H]O[H]
- O2 (MNXM735438; chebi:15379), O2, charge 0, SMILES O=O
- NADPH (MNXM738702; chebi:57783), C21H26N7O17P3, charge -4, SMILES NC(=O)C1=CN([C@@H]2O[C@H](COP(=O)([O-])OP(=O)([O-])OC[C@H]3O[C@@H](N4C=NC5=C4N=CN=C5N)[C@H](OP(=O)([O-])[O-])[C@@H]3O)[C@@H](O)[C@H]2O)C=CC1
- L-tryptophan (MNXM741553; chebi:57912), C11H12N2O2, charge 0, SMILES [NH3+][C@@H](CC1=CNC2=C1C=CC=C2)C(=O)[O-]
EC numbers: 1.14.13.-

The same reaction in each source database:
- ModelSEED rxn31729 (L-tryptophan,NADPH:oxygen oxidoreductase (N-hydroxylating, decarboxylating); R08160_c): NADPH + O2 + L-Tryptophan = H2O + NADP + ADP + CO2 + 3-Indoleacetaldoxime
